# sphingomyelin synthase 2 inhibitor 15w
Type: synthetic organic

Targets:
- sphingomyelin synthase 1 [SGMS1] (inhibitor, inhibition; pIC50 4.2; human; PMID 30074791)
- sphingomyelin synthase 2 [SGMS2] (inhibitor, inhibition, selective; pIC50 7.0; human; PMID 30074791)